Tricarboxylic acid cycle in Bartonella doshiae

Class: Carbohydrate metabolism

Sub-pathway: isocitrate from oxaloacetate
Step 1 of 2: Citrate synthase, gene gltA, UniProt Q59198, EC 2.3.3.16
  oxaloacetate + acetyl-CoA + H2O = citrate + CoA + H(+) [RHEA:16845]
